Protein: EHMT1 (euchromatic histone lysine methyltransferase 1)
Organism: Homo sapiens
Source: PhosphoSitePlus regulatory sites
Protein type: Amino Acid Metabolism - lysine degradation; EC 2.1.1.43; METHYLTRANSFERASE; Methyltransferase; Methyltransferase, protein lysine
UniProt: Q9H9B1

Modified sites with a known effect (2):
- K450 methylation: KRRRRSRkKPSGALG | process: carcinogenesis, inhibited; chromatin organization, altered; cell growth, inhibited; transcription, altered | note: reprograms EHMT1-mediated transcription; K450/451R mutant was blocked by EHMT1 inhibition (UNC0642) | PMID 37663929
- K451 methylation: RRRRSRKkPSGALGS | process: carcinogenesis, inhibited; chromatin organization, altered; cell growth, inhibited; transcription, altered | note: reprograms EHMT1-mediated transcription; K450/451R mutant was blocked by EHMT1 inhibition (UNC0642) | PMID 37663929
